Olfr1279 (MGI:MGI:3031113)
Organism: Mus musculus
Type: Gene Ontology causal activity model

Annotated activities:
- Or4g16 acts causally upstream of or within sensory perception of smell [sequence alignment: PMID 14611657]
- Or4g16 acts causally upstream of or within G protein-coupled receptor signaling pathway [sequence alignment: PMID 14611657]
- Or4g16 has olfactory receptor activity [sequence alignment: PMID 14611657]
Other statements:
- Or4g16 (located in membrane) [sequence alignment: PMID 14611657]